Nitrogen Metabolism in Salmonella enterica subsp. enterica serovar Typhimurium str. LT2
Subsystem of STM_v1_0, a genome-scale metabolic model of Salmonella enterica subsp. enterica serovar Typhimurium str. LT2. It holds 9 reactions and 15 genes.

1. Allantoinase, EC 3.5.2.5
   Allantoin + H2O => Allantoate + H+  (cytosol)
   Genes: allB [STM0523]

2. NADH:flavorubredoxin oxidoreductase, EC 1.7.1.14
   H+ + NADH + 2 Nitric oxide => H2O + Nitrous oxide + NAD+  (cytosol)
   Genes: STM2840 and ygbD [STM2841]

3. Nitrate reductase (Ubiquinol-8)
   Nitrate [periplasm] + Ubiquinol-8 [cytosol] => H2O [periplasm] + Nitrite [periplasm] + Ubiquinone-8 [cytosol]
   Genes: napB [STM2256] and napA [STM2259] and napC [STM2255] and napG [STM2258] and napH [STM2257]

4. Nitrite Reductase (Ubiquinole-8, periplasm)
   2 H+ [periplasm] + Nitrite [periplasm] + 3 Ubiquinol-8 [cytosol] => 2 H2O [periplasm] + Ammonium [periplasm] + 3 Ubiquinone-8 [cytosol]
   Genes: nrfA [STM4277] and nrfB [STM4278_S] and nrfC [STM4279] and nrfD [STM4280]

5. Nitrite Reductase (Menaquinole-8, periplasm)
   2 H+ [periplasm] + 3 Menaquinol 8 [cytosol] + Nitrite [periplasm] => 2 H2O [periplasm] + 3 Menaquinone 8 [cytosol] + Ammonium [periplasm]
   Genes: nrfA [STM4277] and nrfB [STM4278_S] and nrfC [STM4279] and nrfD [STM4280]

6. Nitrate reductase (Menaquinol-8) (periplasm), EC 1.7.99.4
   Menaquinol 8 [cytosol] + Nitrate [periplasm] => H2O [periplasm] + Menaquinone 8 [cytosol] + Nitrite [periplasm]
   Genes: napC [STM2255] and napB [STM2256] and napA [STM2259] and napD [STM2260]

7. Nitric oxide dioxygenase, EC 1.14.12.17
   NADH + 2 Nitric oxide + 2 O2 => H+ + NAD+ + 2 Nitrate  (cytosol)
   Genes: hmpA [STM2556]

8. Nitric oxide dioxygenase, EC 1.14.12.17
   NADPH + 2 Nitric oxide + 2 O2 => H+ + NADP+ + 2 Nitrate  (cytosol)
   Genes: hmpA [STM2556]

9. Ureidoglycolate hydrolase, EC 3.5.3.19, 3.5.1.116
   H2O + 2 H+ + (-)-Ureidoglycolate => CO2 + Glyoxylate + 2 Ammonium  (cytosol)
   Genes: allA [STM0515]

Genes: allB, STM2840, ygbD, napB, napA, napC, napG, napH, napD, hmpA, nrfA, nrfB, nrfC, nrfD, allA